SPANXN3: innate immunity interactions
Curated in InnateDB. Organism: Homo sapiens.

APP physically associates with SPANXN3 (physical association). protein array, PMID 21832049